CISD1: innate immunity interactions
Curated in InnateDB. Organism: Homo sapiens.

RNF2 (RING1B) physically associates with CISD1 (physical association). coimmunoprecipitation, epithelial cell, prostate gland, PMID 24457600